Tetrahydrofolate interconversion in Aster yellows witches'-broom phytoplasma (strain AYWB)

Class: One-carbon metabolism

Member: Serine hydroxymethyltransferase, gene glyA (AYWB_538), UniProt Q2NIT8, EC 2.1.2.1
  (6R)-5,10-methylene-5,6,7,8-tetrahydrofolate + glycine + H2O = (6S)-5,6,7,8-tetrahydrofolate + L-serine [RHEA:15481]
  Cofactors: pyridoxal 5'-phosphate
  Location: Cytoplasm
  Evidence for the pathway: by sequence model
